Reaction catalysed:
- (20S)-protopanaxadiol + UDP-alpha-D-glucose = (20S)-ginsenoside Rh2 + UDP + H(+)
- (20S)-ginsenoside C-K + UDP-alpha-D-glucose = (20S)-ginsenoside F2 + UDP + H(+)
Rhea reactions: (20S)-ginsenoside C-K + UDP-alpha-D-glucose = (20S)-ginsenoside F2 + UDP + H(+) (RHEA:57992); (20S)-protopanaxadiol + UDP-alpha-D-glucose = (20S)-ginsenoside Rh2 + UDP + H(+) (RHEA:57996)
Pathways recorded on its proteins:
- Secondary metabolite biosynthesis; terpenoid biosynthesis (1)

Swiss-Prot proteins (1 in 1 organisms):
- Panax ginseng (Korean ginseng): UGT74AE2 (A0A0A6ZFR4)

This is EC 2.4.1.364, protopanaxadiol-type ginsenoside 3-O-glucosyltransferase.
Other names: UGT74AE2
Class: Transferases (EC 2.-.-.-) > Glycosyltransferases (EC 2.4.-.-) > Hexosyltransferases (EC 2.4.1.-)
Comments:
- The enzyme, characterized from the plant Panax ginseng, transfers a glucosyl moiety to the free C-3-OH group of (20S)-protopanaxadiol and ginsenoside C-K.
